Category: Non-canonical high mobility group
Organism: Homo sapiens
Source: HGNC, mainclass

Members (4):
1. HMG20A, HMG20B, HMGXB3, HMGXB4